Drug: Tominersen (USAN/INN)
KEGG drug D12013

## Properties
Formula: C230H319N74O122P19S13
Exact mass: 7073.2416
Mol weight: 7077.80
Type: Antisense oligonucleotide

## Efficacy
Translation inhibitor

## Targets
HTT* [HSA_VAR:3064v1] (mRNA)

## Pathways of the targets
Huntington disease (hsa05016)

## Classification
Target-based classification of drugs > Not elsewhere classified > Organismal systems > Nervous system > HTT* [HSA_VAR:3064v1]

## Comment
Treatment of Huntington's disease
Chemical structure group: DG03151

## Cross-references
CAS: 1709886-74-7
PubChem: 497620426
